Trim24 (MGI:MGI:109275)
GO-CAM causal activity model. Organism: Mus musculus.

Annotated activities:
- Trim24 has chromatin binding [direct assay: PMID 10318760]
- Trim24 acts causally upstream of or within positive regulation of gene expression [genetic interaction: PMID 18026104]
- Trim24 acts causally upstream of or within calcium ion homeostasis [mutant phenotype: PMID 18287084]
- Trim24 acts causally upstream of or within regulation of vitamin D receptor signaling pathway [mutant phenotype: PMID 18287084]
- Trim24 acts causally upstream of or within protein autophosphorylation [direct assay: PMID 10562550]
- Trim24 acts causally upstream of or within negative regulation of cell population proliferation [mutant phenotype: PMID 18026104]
- Trim24 acts causally upstream of or within negative regulation of DNA-templated transcription [direct assay: PMID 10562550]
- Trim24 acts causally upstream of or within regulation of signal transduction by p53 class mediator [genetic interaction: PMID 19556538]
- Trim24 acts causally upstream of or within protein phosphorylation [direct assay: PMID 10562550]
- Trim24 acts causally upstream of or within positive regulation of DNA-templated transcription [genetic interaction: PMID 7744009]
- Trim24 has nuclear receptor binding [direct assay: PMID 15322135]
- Trim24 has protein binding; input Cbx1 [physical interaction: PMID 8978696]
- Trim24 has protein binding; input Sertad2 [physical interaction: PMID 11331592]
- Trim24 has protein binding; input Sertad1 [physical interaction: PMID 11331592]
- Trim24 has protein kinase activity [direct assay: PMID 10562550]
- Trim24 has sequence-specific DNA binding [direct assay: PMID 18026104]
- Trim24 has ubiquitin protein ligase activity; input Trp53 [direct assay: PMID 19556538]
Other statements:
- Trim24 (located in cytoplasm) [direct assay: PMID 11331580]
- Trim24 (located in euchromatin (part of Sertoli cell)) [direct assay: PMID 10525195]
- Trim24 (located in euchromatin (part of spermatid)) [direct assay: PMID 10525195]
- Trim24 (located in euchromatin (part of spermatogonium)) [direct assay: PMID 10525195]
- Trim24 (located in euchromatin) [direct assay: PMID 10318760]
- Trim24 (located in not nucleolus) [direct assay: PMID 10318760]
- Trim24 (located in nucleus (part of Sertoli cell)) [direct assay: PMID 10525195]
- Trim24 (located in nucleus (part of spermatid)) [direct assay: PMID 10525195]
- Trim24 (located in nucleus (part of spermatogonium)) [direct assay: PMID 10525195]
- Trim24 (located in nucleus) [direct assay: PMID 10318760]
- Trim24 (located in perichromatin fibrils) [direct assay: PMID 10318760]